MGAT3: pathway-derived functional interactions
Reactome functional interaction network. Organism: Homo sapiens.

MGAT3 is acted on by [activation] CDH1, CTNNA1, CTNNB1, CTNND1.